Pathway figure: Regulation of Iron Absorption in Hemoglobinopathies
Paper: Regulation of Iron Absorption in Hemoglobinopathies. Gideon Rechavi, et al. Curr Mol Med. ;8(7):646-662. PMC3722362, Fig. 3
Possible Homo sapiens genes, matched automatically to the figure's text: GDF15, HFE, HJV, TFR2, B2M, SMAD4, EPO, CEBPA, STAT3, HAMP

Caption: Basal HAMP expression depends upon signaling by interaction between BMPs, BMPRs through the downstream SMAD factors. HJV acts as a BMP co-receptor. HoloTF also induces HAMP expression through the same pathway. It has been proposed that the HFE/β2M/TFR2 and the BMP/BMPR/HJV complexes interact to synergistically increase HAMP expression through the SMAD factors. HAMP induction in inflammation results, at least in part, from the signaling of IL-6 through its receptor and STAT3. P53 also activates HAMP transcription. Erythropoiesis represses HAMP transcription directly, by GDF15; indirectly, by hypoxia or by other unknown mechanisms. The question mark indicates that some of these pathways are not completely elucidated yet.
